MNXR94960: 3-oxoacyl-[acyl-carrier-protein] synthase (n-C16:1)

Reaction: CO2 (MNXM13) + 3-oxo-cis-palm-9-eoyl-[acyl-carrier protein] (MNXM6839) + acyl carrier protein = Cis-tetradec-7-enoyl-[acyl-carrier protein] (n-C14:1) (MNXM162426) + carboxyacetyl-[acyl-carrier protein] (MNXM731937)
Not balanced or not checked.
EC numbers: 2.3.1.41 (beta-ketoacyl-[acyl-carrier-protein] synthase I)

The same reaction in each source database:
- BiGG 3OAS161 (3-oxoacyl-[acyl-carrier-protein] synthase (n-C16:1)): 3-oxo-cis-palm-9-eoyl-[acyl-carrier protein] + Acyl carrier protein + CO2 CO2 = H+ + Malonyl-[acyl-carrier protein] + Cis-tetradec-7-enoyl-[acyl-carrier protein] (n-C14:1)
